EC 3.2.1.107: protein-glucosylgalactosylhydroxylysine glucosidase (BRENDA)
Reaction: [collagen]-(5R)-5-O-[alpha-D-glucosyl-(1->2)-beta-D-galactosyl]-5-hydroxy-L-lysine + H2O = D-glucose + [collagen]-(5R)-5-O-(beta-D-galactosyl)-5-hydroxy-L-lysine
Class: Hydrolases > Glycosylases > Glycosidases, i.e. enzymes that hydrolyse O- and S-glycosyl compounds
Synonyms: 2-O-alpha-D-glucopyranosyl-5-O-beta-D-galactopyranosylhydroxy-L-lysine glucohydrolase, 2-O-alpha-D-glucopyranosyl-O-beta-D-galactopyranosyl-hydroxylysine glucohydrolase, glycosyl-galactosyl-hydroxylysine glucosidase, glucosidase, glycosylgalactosylhydroxylysine, glycosylgalactosylhydroxylysine glucosidase, GGHG, PGGHG, ATHL1
MetaCyc pathways: procollagen hydroxylation and glycosylation

Protein in Rattus norvegicus: Sprague-Dawley [Hamazaki 1980]; male albino rat Charles River CD strain [Sternberg 1979]; female, normale and diabetic mal Wistar rats [Grigorova-Boros 1993]
Substrates and products in Rattus norvegicus: 2-O-alpha-D-glucopyranosyl-O-beta-D-galactopyranosylhydroxylysine + H2O -> alpha-D-glucose + beta-D-galactopyranosyl-L-hydroxylysine [Hamazaki 1980, Sternberg 1979]; isomaltose + H2O -> ? [Sternberg 1979]; kojibiose + H2O -> alpha-D-glucose + D-glucose [Sternberg 1979]; maltose + H2O -> alpha-D-glucose + D-glucose [Sternberg 1979]
Inhibitors (-) in Rattus norvegicus: Cu2+ [Hamazaki 1980]; glucosamine (competitive) [Hamazaki 1980]; p-chloromercuribenzoate (4 micromol complete inhibition) [Hamazaki 1980]; Zn2+ [Hamazaki 1980]; D-glucono-1,5-lactone (10 mM complete inhibition) [Sternberg 1979]; NaCl (0.8 mM 62% inhibition) [Sternberg 1979]; p-chloromercuribenzoate (1 mM complete inhibition) [Sternberg 1979]
KM in Rattus norvegicus: 5.9 mM for 2-O-Alpha-D-glucopyranosyl-O-beta-D-galactopyranosylhydroxylysine [Hamazaki 1980]; 5.7 mM for 2-O-Alpha-D-glucopyranosyl-O-beta-D-galactopyranosylhydroxylysine [Sternberg 1979]
Specific activity in Rattus norvegicus: 8.3 µmol/min/mg [Hamazaki 1980]; highest activity in the kidneys of neonatal rats and decreases with age [Sternberg 1979]
Source tissue in Rattus norvegicus: brain [Hamazaki 1980]; heart [Hamazaki 1980]; intestine [Hamazaki 1980]; kidney [Hamazaki 1980, Sternberg 1979, Grigorova-Boros 1993]; liver [Hamazaki 1980]; lung [Hamazaki 1980]; spleen [Hamazaki 1980, Grigorova-Boros 1993]; stomach [Hamazaki 1980]; testis [Hamazaki 1980]; renal cortex [Sternberg 1979, Grigorova-Boros 1993]
Molecular weight in Rattus norvegicus: 85000 Da (SDS-PAGE) [Hamazaki 1980]
pH optimum in Rattus norvegicus: 5.8 [Hamazaki 1980]; 4.4-4.7 [Sternberg 1979]
pH range in Rattus norvegicus: 3.9-5.8 (pH 3.9 and 5.8, 50% of maximal activity) [Sternberg 1979]
Stability in Rattus norvegicus: 15 mg/l bovine serum albumin stabilize [Hamazaki 1980]

Protein in Gallus gallus: White Leghorns [Hamazaki 1979]; PGGHG (F1NZI4) [Hamazaki 2016]
Substrates and products in Gallus gallus: 2-O-alpha-D-glucopyranosyl-O-beta-D-galactopyranosylhydroxylysine + H2O -> alpha-D-glucose + beta-D-galactopyranosyl-L-hydroxylysine (N-acetylated) [Hamazaki 1979]; basement membrane -> D-glucose + ? [Hamazaki 1979]; Type IV collagen + H2O -> ? (the enzyme cleaves glucose from disaccharide unit (Glc-alpha-(1,2)-Gal) linked to hydroxylysine residues of collagen) [Hamazaki 2016]
Inhibitors (-) in Gallus gallus: Cu2+ (1 mM) [Hamazaki 1979]; glucosamine [Hamazaki 1979]; iodoacetic acid [Hamazaki 1979]; p-chloromercuribenzoate [Hamazaki 1979]; Zn2+ (1 mM) [Hamazaki 1979]
KM in Gallus gallus: 2.2 mM for 2-O-Alpha-D-glucopyranosyl-O-beta-D-galactopyranosylhydroxylysine [Hamazaki 1979]
Specific activity in Gallus gallus: 18.7 µmol/min/mg [Hamazaki 1979]
Source tissue in Gallus gallus: embryo [Hamazaki 1979, Hamazaki 2016]
Variants in Gallus gallus: D301E (mutations leads to complete elimination of enzyme activity) [Hamazaki 2016]; D301N (mutations leads to complete elimination of enzyme activity) [Hamazaki 2016]; E430D (mutations leads to complete elimination of enzyme activity) [Hamazaki 2016]; E430Q (mutations leads to complete elimination of enzyme activity) [Hamazaki 2016]; E574D (mutations leads to complete elimination of enzyme activity) [Hamazaki 2016]; E574Q (mutations leads to complete elimination of enzyme activity) [Hamazaki 2016]
Molecular weight in Gallus gallus: 65000 Da (gel filtration) [Hamazaki 1979]; 75000 Da (SDS-PAGE) [Hamazaki 1979]
pH optimum in Gallus gallus: 5.3 [Hamazaki 1979]
Cloning in Gallus gallus: ATHL1 cDNA is cloned to a cloning and expression vector and two plasmid clones with different ATHL1 CDS insert are obtained. Each plasmid DNA is transformed into Escherichia coli cells for expression and two isoforms of chicken PGGHG are obtained. Both isoforms effectively released glucose from type IV collagen [Hamazaki 2016]
Names used in Gallus gallus: ATHL1 [Hamazaki 2016]; PGGHG [Hamazaki 2016]

Protein in Rattus norvegicus Charles River CD: male albino rat Charles River CD strain [Sternberg 1979]
Substrates and products in Rattus norvegicus Charles River CD: 2-O-alpha-D-glucopyranosyl-O-beta-D-galactopyranosylhydroxylysine + H2O -> alpha-D-glucose + beta-D-galactopyranosyl-L-hydroxylysine [Sternberg 1979]; isomaltose + H2O -> ? [Sternberg 1979]; kojibiose + H2O -> alpha-D-glucose + D-glucose [Sternberg 1979]; maltose + H2O -> alpha-D-glucose + D-glucose [Sternberg 1979]

Protein in Rattus norvegicus Sprague-Dawley: Sprague-Dawley [Hamazaki 1980]
Substrates and products in Rattus norvegicus Sprague-Dawley: 2-O-alpha-D-glucopyranosyl-O-beta-D-galactopyranosylhydroxylysine + H2O -> alpha-D-glucose + beta-D-galactopyranosyl-L-hydroxylysine [Hamazaki 1980]

References:
[Hamazaki 1979] Hamazaki, H.; Hotta, K. Purification and characterization of an alpha-glucosidase specific for hydroxylysine-linked disaccharide of collagen (1979), J. Biol. Chem., 254, 9682-9687.
[Hamazaki 1980] Hamazaki, H.; Hotta, K. Enzymatic hydrolysis of disaccharide unit of collagen. Isolation of 2-O-alpha-D-glucopyranosyl-O-beta-D-galactopyranosyl-hydroxylysine glucohydrolase from rat spleens (1980), Eur. J. Biochem., 111, 587-591.
[Sternberg 1979] Sternberg, M.; Spiro, R.G. Studies on the catabolism of the hydroxylysine-linked disaccharide units of basement membranes and collagens. Isolation and characterization of a rat kidney alpha-glucosidase of high specificity (1979), J. Biol. Chem., 254, 10329-10336.
[Grigorova-Boros 1993] Grigorova-Boros, A.M.; Tacnet, F.; Fischer, R.W.; Winterhalter, K.H.; Sternberg, M. Studies on the catabolism of glycated haemoglobin. Glycated globin is not a substrate for the glycosyl-galactosyl-hydroxylysine glucosidase but for a peptidase activity present in rat kidney and spleen (1993), Amino Acids, 4, 63-72.
[Hamazaki 2016] Hamazaki, H.; Hamazaki, M. Catalytic site of human protein-glucosylgalactosylhydroxylysine glucosidase Three crucial carboxyl residues were determined by cloning and site-directed mutagenesis (2016), Biochem. Biophys. Res. Commun., 469, 357-362 .